PKLR (Homo sapiens): relations recorded in HumanCyc
The pairs below are inferred automatically from reactions and complexes. Any citations are for those, not for the pair itself.

PKLR catalyses a step that follows the step catalysed by AK1 [PMID 3126495]; AK2 [PMID 1896471, 2040271, 3126495, 5484814, 6182143, 11960989 and 4 more]; AK3 [PMID 3126495]; AK4 [PMID 3126495]; AK5 [PMID 3126495, 9434148, 10215863]; AK7 [PMID 3126495]; AK8 [PMID 3126495]; GUK1 [PMID 3126495, 8663313]; NADK [PMID 1896471, 2040271, 3126495, 11594753, 11960989, 15982340 and 3 more]; NAXD [PMID 3126495, 21994945]; NME1 [PMID 3126495, 8967971, 9924799, 10585400]; NME2 [PMID 3126495, 8967971, 9924799, 10585400]; NME2P1 [PMID 3126495]; NME3 [PMID 3126495, 8967971, 10585400]; NME4 [PMID 3126495, 9098850]; NME5 [PMID 3126495]; NME6 [PMID 3126495, 8967971, 10585400]; NME7 [PMID 3126495]; PCK1 [PMID 1896471, 2040271, 2981716, 3126495, 8325643, 8967971 and 11 more]; PCK2 [PMID 3126495].
PKLR catalyses a step that precedes the step catalysed by ADCY1 [PMID 1427768, 1677768, 1896471, 2001286, 2040271, 2114169 and 40 more]; ADCY10 [PMID 1427768, 1677768, 1896471, 2001286, 2040271, 2114169 and 40 more]; ADCY2 [PMID 1677768, 1896471, 2001286, 2040271, 2114169, 3104109 and 27 more]; ADCY3 [PMID 1427768, 1677768, 1896471, 2001286, 2040271, 2114169 and 41 more]; ADCY4 [PMID 1427768, 1677768, 1896471, 2001286, 2040271, 2114169 and 40 more]; ADCY5 [PMID 1427768, 1677768, 1896471, 2001286, 2040271, 2114169 and 40 more]; ADCY6 [PMID 1427768, 1677768, 1896471, 2001286, 2040271, 2114169 and 40 more]; ADCY7 [PMID 1427768, 1677768, 1896471, 2001286, 2040271, 2114169 and 40 more]; ADCY8 [PMID 1677768, 1896471, 2001286, 2040271, 2114169, 3104109 and 27 more]; ADCY9 [PMID 1427768, 1677768, 1896471, 2001286, 2040271, 2114169 and 40 more]; AGXT [PMID 3126495, 6783036]; AGXT2 [PMID 3126495]; CGAS [PMID 1896471, 2040271, 3126495, 11960989, 15982340, 15996096 and 9 more]; ENTPD1 [PMID 31912, 237878, 1968061, 3126495, 3511062, 4380255 and 6 more]; ENTPD3 [PMID 31912, 237878, 1968061, 3126495, 3511062, 4380255 and 4 more]; ENTPD8 [PMID 31912, 237878, 1968061, 3126495, 3511062, 4380255 and 4 more]; GPT [PMID 1296212, 1896471, 1931970, 1968061, 2040271, 3003500 and 16 more]; GPT2 [PMID 1296212, 1968061, 3003500, 3126495, 3511062, 4762917 and 7 more]; LDHA [PMID 1896471, 1996957, 2040271, 2440048, 3126495, 3435492 and 12 more]; LDHAL6A [PMID 1896471, 1996957, 2040271, 2440048, 3126495, 3435492 and 12 more]; LDHAL6B [PMID 2440048, 3126495, 8967971, 10585400, 11377399, 15240094]; LDHB [PMID 1896471, 1996957, 2040271, 2440048, 3126495, 3435492 and 12 more]; LDHC [PMID 1896471, 1996957, 2040271, 2440048, 3126495, 3435492 and 9 more]; NADK [PMID 1896471, 2040271, 3126495, 11594753, 11960989, 15982340 and 3 more]; NME1 [PMID 3126495, 8967971, 9924799, 10585400].
PKLR catalyses a step that precedes the step catalysed by NME2 [PMID 3126495, 8967971, 9924799, 10585400]; NME2P1 [PMID 3126495]; NME3 [PMID 3126495, 8967971, 10585400]; NME4 [PMID 3126495, 9098850]; NME5 [PMID 3126495]; NME6 [PMID 3126495, 8967971, 10585400]; NME7 [PMID 3126495]; OAS1 [PMID 1896471, 2040271, 3126495, 3350819, 3753689, 9880533 and 15 more]; OAS2 [PMID 1896471, 2040271, 3126495, 3350819, 9880533, 10464285 and 14 more]; OAS3 [PMID 1896471, 2040271, 3126495, 3350819, 9880533, 10464285 and 14 more]; TYW1 [PMID 3126495]; VDAC1 [PMID 1896471, 2040271, 3126495, 8726225, 11960989, 15982340 and 8 more]; VDAC2 [PMID 3126495]; VDAC3 [PMID 3126495].